Curated chemical-gene interactions, Comparative Toxicogenomics Database (part 26 of 37)
Organism: Rattus norvegicus

- [the compound co-treated with bisphenol F co-treated with bisphenol S] results in decreased expression of SMARCC2 mRNA (PMID 36041667)
- [the compound co-treated with Estradiol] results in decreased expression of SMARCD2 mRNA (PMID 26496021)
- [the compound co-treated with Estradiol] results in increased expression of SMCO4 mRNA (PMID 26496021)
- [the compound co-treated with bisphenol F co-treated with bisphenol S] results in increased expression of SMIM12 mRNA (PMID 36041667)
- [the compound co-treated with Genistein] results in decreased methylation of SMIM3 gene (PMID 28505145)
- [the compound co-treated with Estradiol] results in increased expression of SMIM38 mRNA (PMID 26496021)
- [the compound co-treated with bisphenol F co-treated with bisphenol S] results in increased expression of SMIM8 mRNA (PMID 36041667)
- [the compound co-treated with Diethylhexyl Phthalate co-treated with Dibutyl Phthalate] affects the methylation of SMO promoter (PMID 23359474)
- [the compound co-treated with Estradiol] results in decreased expression of SMOC1 mRNA (PMID 26496021)
- [the compound co-treated with bisphenol F co-treated with bisphenol S] results in increased expression of SMOX mRNA (PMID 36041667)
- [the compound co-treated with Estradiol] results in increased expression of SMPD3 mRNA (PMID 26496021)
- [the compound co-treated with Testosterone] results in decreased expression of SMPDL3A mRNA (PMID 26496021)
- [the compound co-treated with Estradiol] results in decreased expression of SMURF1 mRNA (PMID 26496021)
- [the compound co-treated with Testosterone] results in decreased expression of SMURF1 mRNA (PMID 26496021)
- [the compound co-treated with Estradiol] results in decreased expression of SMYD2 mRNA (PMID 26496021)
- [the compound co-treated with bisphenol F co-treated with bisphenol S] results in increased expression of SMYD5 mRNA (PMID 36041667)
- [the compound co-treated with bisphenol F co-treated with bisphenol S] results in increased expression of SNAP25 mRNA (PMID 36041667)
- [the compound co-treated with bisphenol F co-treated with bisphenol S] results in increased expression of SNAPC4 mRNA (PMID 36041667)
- [the compound co-treated with bisphenol F co-treated with bisphenol S] results in increased expression of SND1 mRNA (PMID 36041667)
- [the compound co-treated with bisphenol F co-treated with bisphenol S] results in decreased expression of SNRNP70 mRNA (PMID 36041667)
- [the compound co-treated with bisphenol F co-treated with bisphenol S] results in increased expression of SNRPA1 mRNA (PMID 36041667)
- [the compound co-treated with bisphenol F co-treated with bisphenol S] results in decreased expression of SNRPC mRNA (PMID 36041667)
- [the compound co-treated with bisphenol F co-treated with bisphenol S] results in decreased expression of SNRPD3 mRNA (PMID 36041667)
- [the compound co-treated with Genistein] results in increased methylation of SNTA1 gene (PMID 28505145)
- [the compound co-treated with Estradiol] results in decreased expression of SNTB1 mRNA (PMID 26496021)
- [the compound co-treated with Estradiol] results in decreased expression of SNTG1 mRNA (PMID 26496021)
- [the compound co-treated with bisphenol F co-treated with bisphenol S] results in decreased expression of SNX1 mRNA (PMID 36041667)
- [the compound co-treated with Estradiol] results in increased expression of SNX10 mRNA (PMID 26496021)
- [the compound co-treated with Estradiol] results in increased expression of SNX24 mRNA (PMID 26496021)
- [the compound co-treated with Diethylhexyl Phthalate co-treated with Dibutyl Phthalate] affects the methylation of SNX33 promoter (PMID 23359474)
- [the compound co-treated with bisphenol F co-treated with bisphenol S] results in increased expression of SNX4 mRNA (PMID 36041667)
- [the compound co-treated with Estradiol] results in increased expression of SNX7 mRNA (PMID 26496021)
- [the compound co-treated with bisphenol F co-treated with bisphenol S] results in decreased expression of SNX8 mRNA (PMID 36041667)
- [the compound co-treated with Estradiol] results in increased expression of SOAT1 mRNA (PMID 26496021)
- [the compound co-treated with bisphenol F co-treated with bisphenol S] results in increased expression of SOCS5 mRNA (PMID 36041667)
- the compound promotes the reaction [NG-Nitroarginine Methyl Ester results in decreased activity of SOD1 protein] (PMID 38029875)
- Resveratrol analog inhibits the reaction [the compound results in decreased expression of SOD1 mRNA] (PMID 34067838)
- [Streptozocin co-treated with the compound] results in decreased expression of SOD1 protein (PMID 35187753)
- Acetylcysteine inhibits the reaction [the compound results in increased acetylation of SOD2 protein] (PMID 30641872)
- [the compound co-treated with Estradiol] results in decreased expression of SOD2 mRNA (PMID 26496021)
- Calcitriol promotes the reaction [the compound results in increased expression of SOD2 protein] (PMID 30194976)
- Resveratrol analog inhibits the reaction [the compound results in decreased expression of SOD2 mRNA] (PMID 34067838)
- [the compound co-treated with Estradiol] results in decreased expression of SORBS1 mRNA (PMID 26496021)
- [the compound co-treated with Diethylhexyl Phthalate co-treated with Dibutyl Phthalate] affects the methylation of SORBS3 promoter (PMID 23359474)
- [the compound co-treated with Estradiol] results in decreased expression of SORD mRNA (PMID 26496021)
- [the compound co-treated with bisphenol F co-treated with bisphenol S] results in increased expression of SOX10 mRNA (PMID 36041667)
- [the compound co-treated with Diethylhexyl Phthalate co-treated with Dibutyl Phthalate] affects the methylation of SOX14 promoter (PMID 23359474)
- [the compound co-treated with Testosterone] results in increased expression of SOX18 mRNA (PMID 26496021)
- [the compound co-treated with Testosterone] results in decreased expression of SOX21 mRNA (PMID 26496021)
- [the compound co-treated with Genistein] results in increased methylation of SOX5 gene (PMID 28505145)
- [the compound co-treated with Testosterone] results in decreased expression of SOX6 mRNA (PMID 26496021)
- TGFB1 protein inhibits the reaction [the compound results in decreased expression of SP7 mRNA] (PMID 34097993)
- [the compound co-treated with bisphenol F co-treated with bisphenol S] results in increased expression of SPARC mRNA (PMID 36041667)
- [the compound co-treated with Estradiol] results in decreased expression of SPART mRNA (PMID 26496021)
- [the compound co-treated with Testosterone] results in increased expression of SPART mRNA (PMID 26496021)
- [the compound co-treated with tributyltin] results in increased expression of SPAST mRNA (PMID 31129395)
- [the compound co-treated with Diethylhexyl Phthalate co-treated with Dibutyl Phthalate] affects the methylation of SPATA2 promoter (PMID 23359474)
- [the compound co-treated with Genistein] results in increased methylation of SPATA21 gene (PMID 28505145)
- [the compound co-treated with tributyltin] results in decreased expression of SPATA22 mRNA (PMID 31129395)
- [the compound co-treated with bisphenol F co-treated with bisphenol S] results in increased expression of SPCS1 mRNA (PMID 36041667)
- [the compound co-treated with Testosterone] results in increased expression of SPCS3 mRNA (PMID 26496021)
- [the compound co-treated with Genistein] results in increased methylation of SPG7 gene (PMID 28505145)
- [the compound co-treated with Testosterone] results in decreased expression of SPIB mRNA (PMID 26496021)
- [the compound co-treated with Estradiol] results in increased expression of SPIN2BL1 mRNA (PMID 26496021)
- [the compound co-treated with Genistein] results in increased methylation of SPINK2 gene (PMID 28505145)
- [the compound co-treated with Estradiol] results in decreased expression of SPINK5 mRNA (PMID 26496021)
- [the compound co-treated with Estradiol] results in increased expression of SPINT3 mRNA (PMID 26496021)
- [the compound co-treated with Estradiol] results in decreased expression of SPIRE1 mRNA (PMID 26496021)
- [the compound co-treated with bisphenol F co-treated with bisphenol S] results in increased expression of SPMIP6 mRNA (PMID 36041667)
- [the compound co-treated with Estradiol] results in increased expression of SPMIP7 mRNA (PMID 26496021)
- [the compound co-treated with tributyltin] results in decreased expression of SPMIP9 mRNA (PMID 31129395)
- [the compound co-treated with naringin] results in decreased expression of SPN protein (PMID 32428650)
- the compound inhibits the reaction [NG-Nitroarginine Methyl Ester results in increased expression of SPN protein] (PMID 32428650)
- naringin inhibits the reaction [the compound results in increased expression of SPN protein] (PMID 32172062, 32428650)
- naringin inhibits the reaction [[NG-Nitroarginine Methyl Ester co-treated with the compound] results in increased expression of SPN protein] (PMID 32172062, 32428650)
- [NG-Nitroarginine Methyl Ester co-treated with the compound co-treated with naringin] results in decreased expression of SPN protein (PMID 32428650)
- [NG-Nitroarginine Methyl Ester co-treated with the compound] results in increased expression of SPN protein (PMID 32172062, 32428650)
- [the compound co-treated with Estradiol] results in decreased expression of SPO11 mRNA (PMID 26496021)
- [the compound co-treated with bisphenol F co-treated with bisphenol S] results in increased expression of SPOCK2 mRNA (PMID 36041667)
- [the compound co-treated with Diethylhexyl Phthalate co-treated with Dibutyl Phthalate] affects the methylation of SPOCK3 promoter (PMID 23359474)
- [the compound co-treated with bisphenol F co-treated with bisphenol S] results in increased expression of SPOP mRNA (PMID 36041667)
- [the compound co-treated with bisphenol F co-treated with bisphenol S] results in decreased expression of SPPL2A mRNA (PMID 36041667)
- [the compound co-treated with bisphenol F co-treated with bisphenol S] results in decreased expression of SPPL2B mRNA (PMID 36041667)
- [the compound co-treated with Genistein] results in increased methylation of SPPL2C gene (PMID 28505145)
- [the compound co-treated with bisphenol F co-treated with bisphenol S] results in decreased expression of SPR mRNA (PMID 36041667)
- [the compound co-treated with bisphenol F co-treated with bisphenol S] results in decreased expression of SPRYD3 mRNA (PMID 36041667)
- [the compound co-treated with Diethylhexyl Phthalate co-treated with Dibutyl Phthalate] affects the methylation of SPSB2 promoter (PMID 23359474)
- [the compound co-treated with Genistein] results in increased methylation of SPSB2 gene (PMID 28505145)
- [the compound co-treated with bisphenol F co-treated with bisphenol S] results in increased expression of SPTAN1 mRNA (PMID 36041667)
- [the compound co-treated with Estradiol] results in decreased expression of SPTB mRNA (PMID 26496021)
- [the compound co-treated with Genistein] results in increased methylation of SPTBN1 gene (PMID 28505145)
- [the compound co-treated with enzacamene co-treated with octylmethoxycinnamate co-treated with butylparaben] results in decreased expression of SPTBN2 mRNA (PMID 25607892)
- [the compound co-treated with bisphenol F co-treated with bisphenol S] results in decreased expression of SPTBN4 mRNA (PMID 36041667)
- [the compound co-treated with Genistein] results in increased methylation of SPTLC1 gene (PMID 28505145)
- [the compound co-treated with Testosterone] results in increased expression of SPTLC3 mRNA (PMID 26496021)
- [the compound co-treated with Estradiol] results in increased expression of SPX mRNA (PMID 26496021)
- [the compound co-treated with bisphenol F co-treated with bisphenol S] results in decreased expression of SQSTM1 mRNA (PMID 36041667)
- [the compound co-treated with bisphenol F co-treated with bisphenol S] results in increased expression of SRA1 mRNA (PMID 36041667)
- [the compound co-treated with bisphenol F co-treated with bisphenol S] results in decreased expression of SRC mRNA (PMID 36041667)
- the compound inhibits the reaction [Genistein results in decreased expression of SRC protein] (PMID 24884420)
- Genistein inhibits the reaction [the compound results in increased expression of SRC protein] (PMID 24884420)
- the compound promotes the reaction [Dietary Fats results in increased expression of SREBF1 mRNA] (PMID 25112833)
- the compound promotes the reaction [Dietary Fats results in increased expression of SREBF1 protein] (PMID 25112833)
- the compound promotes the reaction [Fructose results in increased expression of SREBF1 mRNA] (PMID 31661889)
- cyanidin-3-O-beta-glucopyranoside inhibits the reaction [the compound results in increased expression of SREBF1 mRNA] (PMID 36597173)
- Dietary Fats promotes the reaction [the compound results in increased expression of SREBF1 mRNA] (PMID 25112833)
- Dietary Fats promotes the reaction [the compound results in increased expression of SREBF1 protein] (PMID 25112833)
- [Fructose co-treated with the compound] results in increased expression of SREBF1 protein (PMID 31661889)
- Fructose promotes the reaction [the compound results in increased expression of SREBF1 mRNA] (PMID 31661889)
- lithospermate B inhibits the reaction [the compound results in increased expression of SREBF1 mRNA] (PMID 34165232)
- lithospermate B inhibits the reaction [the compound results in increased expression of SREBF1 protein] (PMID 34165232)
- [the compound co-treated with Estradiol] results in increased expression of SRGAP1 mRNA (PMID 26496021)
- [the compound co-treated with Genistein] results in increased methylation of SRM gene (PMID 28505145)
- [the compound co-treated with bisphenol F co-treated with bisphenol S] results in increased expression of SRP19 mRNA (PMID 36041667)
- [the compound co-treated with bisphenol F co-treated with bisphenol S] results in increased expression of SRP9 mRNA (PMID 36041667)
- [the compound co-treated with Estradiol] results in decreased expression of SRP9 mRNA (PMID 26496021)
- [the compound co-treated with Diethylhexyl Phthalate co-treated with Dibutyl Phthalate] affects the methylation of SRR promoter (PMID 23359474)
- [the compound co-treated with bisphenol F co-treated with bisphenol S] results in decreased expression of SRRM3 mRNA (PMID 36041667)
- [the compound co-treated with bisphenol F co-treated with bisphenol S] results in increased expression of SRRT mRNA (PMID 36041667)
- [the compound co-treated with bisphenol F co-treated with bisphenol S] results in decreased expression of SRSF1 mRNA (PMID 36041667)
- [the compound co-treated with bisphenol F co-treated with bisphenol S] results in increased expression of SS18L2 mRNA (PMID 36041667)
- [the compound co-treated with bisphenol F co-treated with bisphenol S] results in decreased expression of SSB mRNA (PMID 36041667)
- [the compound co-treated with bisphenol F co-treated with bisphenol S] results in increased expression of SSBP2 mRNA (PMID 36041667)
- [the compound co-treated with Estradiol] results in decreased expression of SSBP2 mRNA (PMID 26496021)
- [the compound co-treated with bisphenol F co-treated with bisphenol S] results in decreased expression of SSBP4 mRNA (PMID 36041667)
- [the compound co-treated with bisphenol F co-treated with bisphenol S] results in decreased expression of SSMEM1 mRNA (PMID 36041667)
- [the compound co-treated with bisphenol F co-treated with bisphenol S] results in increased expression of SSNA1 mRNA (PMID 36041667)
- [the compound co-treated with tributyltin] results in increased expression of SSNA1 mRNA (PMID 31129395)
- [the compound co-treated with Testosterone] results in increased expression of SSR2 mRNA (PMID 26496021)
- the compound promotes the reaction [SST binds to SSTR2 protein alternative form] (PMID 12060835)
- Ro 15-4513 promotes the reaction [the compound promotes the reaction [SST binds to SSTR2 protein alternative form]] (PMID 12060835)
- Zolpidem promotes the reaction [the compound promotes the reaction [SST binds to SSTR2 protein alternative form]] (PMID 12060835)
- RY 008 inhibits the reaction [the compound results in decreased expression of SSTR3 mRNA] (PMID 16162846)
- Zolpidem affects the reaction [the compound affects the expression of SSTR3 mRNA] (PMID 16162846)
- [the compound co-treated with Genistein] results in increased methylation of SSX2IP gene (PMID 28505145)
- [the compound co-treated with bisphenol F co-treated with bisphenol S] results in increased expression of ST3GAL2 mRNA (PMID 36041667)
- [the compound co-treated with tributyltin] results in decreased expression of ST3GAL3 mRNA (PMID 31129395)
- [the compound co-treated with bisphenol F co-treated with bisphenol S] results in decreased expression of ST3GAL5 mRNA (PMID 36041667)
- [the compound co-treated with bisphenol F co-treated with bisphenol S] results in decreased expression of ST6GALNAC6 mRNA (PMID 36041667)
- [the compound co-treated with tributyltin] results in increased expression of ST7 mRNA (PMID 31129395)
- [the compound co-treated with bisphenol F co-treated with bisphenol S] results in increased expression of ST8SIA5 mRNA (PMID 36041667)
- [the compound co-treated with Testosterone] results in decreased expression of STAC mRNA (PMID 26496021)
- [the compound co-treated with Estradiol] results in increased expression of STAG3 mRNA (PMID 26496021)
- [the compound co-treated with bisphenol F co-treated with bisphenol S] results in decreased expression of STAMBP mRNA (PMID 36041667)
- [the compound results in increased expression of STAR mRNA] which affects the abundance of Testosterone (PMID 18191889)
- Cholesterol inhibits the reaction [the compound results in increased expression of STAR mRNA] (PMID 28859904)
- Cholesterol inhibits the reaction [the compound results in increased expression of STAR protein] (PMID 28859904)
- cyanidin-3-O-beta-glucopyranoside inhibits the reaction [the compound results in decreased expression of STAR mRNA] (PMID 37105472)
- cyanidin-3-O-beta-glucopyranoside inhibits the reaction [the compound results in decreased expression of STAR protein] (PMID 37105472)
- p-coumaric acid inhibits the reaction [the compound results in decreased expression of STAR protein] (PMID 38513920)
- [Plant Extracts co-treated with the compound] results in decreased expression of STAR mRNA (PMID 29777495)
- protocatechuic acid inhibits the reaction [the compound results in decreased expression of STAR mRNA] (PMID 37105472)
- protocatechuic acid inhibits the reaction [the compound results in decreased expression of STAR protein] (PMID 37105472)
- Sodium Selenite inhibits the reaction [the compound results in decreased expression of STAR mRNA] (PMID 39549767)
- [the compound co-treated with bisphenol F co-treated with bisphenol S] results in decreased expression of STARD10 mRNA (PMID 36041667)
- [the compound co-treated with Estradiol] results in decreased expression of STARD5 mRNA (PMID 26496021)
- 18alpha-glycyrrhetinic acid inhibits the reaction [the compound results in increased expression of STAT1 protein] (PMID 39722417)
- Curcumin inhibits the reaction [the compound results in increased expression of STAT3 mRNA] (PMID 25963729)
- [the compound co-treated with Testosterone] results in increased expression of STAT5A mRNA (PMID 26496021)
- [the compound co-treated with Estradiol] results in decreased expression of STAU1 mRNA (PMID 26496021)
- [the compound co-treated with bisphenol F co-treated with bisphenol S] results in increased expression of STAU2 mRNA (PMID 36041667)
- [the compound co-treated with Testosterone] results in increased expression of STC2 mRNA (PMID 26496021)
- [the compound co-treated with Testosterone] results in decreased expression of STFA2L2 mRNA (PMID 26496021)
- [the compound co-treated with bisphenol F co-treated with bisphenol S] results in decreased expression of STIL mRNA (PMID 36041667)
- [the compound co-treated with Estradiol] results in increased expression of STIL mRNA (PMID 26496021)
- [the compound co-treated with bisphenol F co-treated with bisphenol S] results in increased expression of STIMATE mRNA (PMID 36041667)
- [the compound co-treated with Testosterone] results in increased expression of STIMATE mRNA (PMID 26496021)
- [the compound co-treated with bisphenol F co-treated with bisphenol S] results in decreased expression of STK16 mRNA (PMID 36041667)
- [the compound co-treated with bisphenol F co-treated with bisphenol S] results in increased expression of STK25 mRNA (PMID 36041667)
- [the compound co-treated with tributyltin] results in increased expression of STK31 mRNA (PMID 31129395)
- [the compound co-treated with bisphenol F co-treated with bisphenol S] results in decreased expression of STK32C mRNA (PMID 36041667)
- [the compound co-treated with bisphenol F co-treated with bisphenol S] results in decreased expression of STK38 mRNA (PMID 36041667)
- [the compound co-treated with Testosterone] results in increased expression of STK38 mRNA (PMID 26496021)
- [the compound co-treated with bisphenol F co-treated with bisphenol S] results in decreased expression of STK40 mRNA (PMID 36041667)
- [the compound co-treated with enzacamene co-treated with octylmethoxycinnamate co-treated with butylparaben] results in increased expression of STMN2 mRNA (PMID 25607892)
- cyanidin-3-O-beta-glucopyranoside inhibits the reaction [the compound results in increased expression of STMN2 mRNA] (PMID 37105472)
- protocatechuic acid inhibits the reaction [the compound results in increased expression of STMN2 mRNA] (PMID 37105472)
- [the compound co-treated with bisphenol F co-treated with bisphenol S] results in increased expression of STMN3 mRNA (PMID 36041667)
- [the compound co-treated with Testosterone] results in increased expression of STMN3 mRNA (PMID 26496021)
- [the compound co-treated with bisphenol F co-treated with bisphenol S] results in decreased expression of STMN4 mRNA (PMID 36041667)
- [the compound co-treated with Genistein] results in increased methylation of STOM gene (PMID 28505145)
- [the compound co-treated with bisphenol F co-treated with bisphenol S] results in decreased expression of STOML1 mRNA (PMID 36041667)
- [the compound co-treated with Estradiol] results in increased expression of STOML3 mRNA (PMID 26496021)
- [the compound co-treated with tributyltin] results in decreased expression of STOX1 mRNA (PMID 31129395)
- [the compound co-treated with Estradiol] results in increased expression of STPG2 mRNA (PMID 26496021)
- [the compound co-treated with Estradiol] results in decreased expression of STRA6 mRNA (PMID 26496021)
- [the compound co-treated with tributyltin] results in decreased expression of STRC mRNA (PMID 31129395)
- [the compound co-treated with enzacamene co-treated with octylmethoxycinnamate co-treated with butylparaben co-treated with Androgen Antagonists co-treated with Acetaminophen] results in decreased expression of STS mRNA (PMID 25607892)
- [the compound co-treated with enzacamene co-treated with octylmethoxycinnamate co-treated with butylparaben] results in decreased expression of STS mRNA (PMID 25607892)
- [the compound co-treated with Estradiol] results in decreased expression of STT3A mRNA (PMID 26496021)
- [the compound co-treated with bisphenol F co-treated with bisphenol S] results in increased expression of STUB1 mRNA (PMID 36041667)
- [the compound co-treated with bisphenol F co-treated with bisphenol S] results in increased expression of STX16 mRNA (PMID 36041667)
- [the compound co-treated with bisphenol F co-treated with bisphenol S] results in decreased expression of STX1B mRNA (PMID 36041667)
- [the compound co-treated with enzacamene co-treated with octylmethoxycinnamate co-treated with butylparaben] results in increased expression of STX1B mRNA (PMID 25607892)
- [the compound co-treated with Estradiol] results in increased expression of STX3 mRNA (PMID 26496021)
- [the compound co-treated with bisphenol F co-treated with bisphenol S] results in increased expression of STX4 mRNA (PMID 36041667)
- [the compound co-treated with Genistein] results in increased methylation of STX8 gene (PMID 28505145)
- [the compound co-treated with enzacamene co-treated with octylmethoxycinnamate co-treated with butylparaben co-treated with Androgen Antagonists co-treated with Acetaminophen] results in increased expression of STXBP1 mRNA (PMID 25607892)
- [the compound co-treated with enzacamene co-treated with octylmethoxycinnamate co-treated with butylparaben] results in increased expression of STXBP1 mRNA (PMID 25607892)
- [the compound co-treated with Estradiol] results in increased expression of STYK1 mRNA (PMID 26496021)
- [the compound co-treated with Testosterone] results in increased expression of STYXL1 mRNA (PMID 26496021)
- [the compound co-treated with Estradiol] results in decreased expression of SUCLG2 mRNA (PMID 26496021)
- [the compound co-treated with Genistein] results in decreased methylation of SUGCT gene (PMID 28505145)
- [the compound co-treated with bisphenol F co-treated with bisphenol S] results in increased expression of SUGP2 mRNA (PMID 36041667)
- [the compound co-treated with Testosterone] results in decreased expression of SULF1 mRNA (PMID 26496021)
- [the compound co-treated with Genistein] results in decreased methylation of SULT1C2A gene (PMID 28505145)
- [the compound co-treated with Genistein] results in increased methylation of SULT1C2A gene (PMID 28505145)
- [the compound co-treated with Genistein] results in decreased methylation of SULT1C3 gene (PMID 28505145)
- [the compound co-treated with Dietary Fats] results in decreased expression of SULT1E1 protein (PMID 24472609)
- [the compound co-treated with tributyltin] results in increased expression of SULT2B1 mRNA (PMID 31129395)
- [the compound co-treated with bisphenol F co-treated with bisphenol S] results in increased expression of SUMF1 mRNA (PMID 36041667)
- [the compound co-treated with bisphenol F co-treated with bisphenol S] results in decreased expression of SUMO2 mRNA (PMID 36041667)
- [the compound co-treated with bisphenol F co-treated with bisphenol S] results in increased expression of SUPT20H mRNA (PMID 36041667)
- [the compound co-treated with Estradiol] results in decreased expression of SUPT5H mRNA (PMID 26496021)
- [the compound co-treated with Testosterone] results in increased expression of SURF1 mRNA (PMID 26496021)
- [the compound co-treated with Estradiol] results in increased expression of SUSD1 mRNA (PMID 26496021)
- [the compound co-treated with Testosterone] results in decreased expression of SUSD2 mRNA (PMID 26496021)
- [the compound co-treated with bisphenol F co-treated with bisphenol S] results in decreased expression of SUSD4 mRNA (PMID 36041667)
- [the compound co-treated with bisphenol F co-treated with bisphenol S] results in decreased expression of SUSD6 mRNA (PMID 36041667)
- [the compound co-treated with Diethylhexyl Phthalate co-treated with Dibutyl Phthalate] affects the methylation of SV2B promoter (PMID 23359474)
- [the compound co-treated with Diethylhexyl Phthalate co-treated with Dibutyl Phthalate] affects the methylation of SV2C promoter (PMID 23359474)
- [the compound co-treated with Estradiol] results in decreased expression of SVIL mRNA (PMID 26496021)
- [the compound co-treated with bisphenol F co-treated with bisphenol S] results in decreased expression of SVIP mRNA (PMID 36041667)
- [the compound co-treated with bisphenol F co-treated with bisphenol S] results in decreased expression of SVOP mRNA (PMID 36041667)
- [the compound co-treated with Estradiol] results in increased expression of SVS3A mRNA (PMID 26496021)
- [the compound co-treated with Testosterone] results in increased expression of SVS3A mRNA (PMID 26496021)
- [the compound co-treated with bisphenol F co-treated with bisphenol S] results in decreased expression of SWI5 mRNA (PMID 36041667)
- [the compound co-treated with bisphenol F co-treated with bisphenol S] results in increased expression of SYBU mRNA (PMID 36041667)
- [the compound co-treated with bisphenol F co-treated with bisphenol S] results in decreased expression of SYMPK mRNA (PMID 36041667)
- [the compound co-treated with bisphenol F co-treated with bisphenol S] results in increased expression of SYN2 mRNA (PMID 36041667)
- [the compound co-treated with bisphenol F co-treated with bisphenol S] results in decreased expression of SYNC mRNA (PMID 36041667)
- [the compound co-treated with Genistein] results in decreased methylation of SYNE3 gene (PMID 28505145)
- [the compound co-treated with enzacamene co-treated with octylmethoxycinnamate co-treated with butylparaben] results in decreased expression of SYNGAP1 mRNA (PMID 25607892)
- [the compound co-treated with Testosterone] results in increased expression of SYNGR4 mRNA (PMID 26496021)
- [the compound co-treated with Testosterone] results in decreased expression of SYNPO2L mRNA (PMID 26496021)
- [the compound co-treated with enzacamene co-treated with octylmethoxycinnamate co-treated with butylparaben] results in increased expression of SYP mRNA (PMID 25607892)
- [the compound co-treated with Testosterone] results in decreased expression of SYT1 mRNA (PMID 26496021)
- [the compound co-treated with Diethylhexyl Phthalate co-treated with Dibutyl Phthalate] affects the methylation of SYT10 promoter (PMID 23359474)
- [the compound co-treated with Estradiol] results in increased expression of SYT10 mRNA (PMID 26496021)
- [the compound co-treated with bisphenol F co-treated with bisphenol S] results in increased expression of SYT11 mRNA (PMID 36041667)
- [the compound co-treated with Estradiol] results in increased expression of SYT16 mRNA (PMID 26496021)
- [the compound co-treated with Testosterone] results in decreased expression of SYT17 mRNA (PMID 26496021)

Compound: bisphenol A (MeSH C006780)
